SWT21 (SGD:S000005131)
GO-CAM causal activity model. Organism: Saccharomyces cerevisiae S288C.

Annotated activities:
- SWT21 has no recorded molecular function [no data found: GO_REF:0000015]
- SWT21 acts in mRNA splicing, via spliceosome [mutant phenotype: PMID 19451230]
- SWT21 acts in spliceosomal complex assembly [mutant phenotype: PMID 40564906]
Other statements:
- SWT21 (located in nucleus) [direct assay: PMID 19451230]